A compound

Properties:
  Formula: C3H5NO2
  Exact mass: 87.0320
  Mol weight: 87.08

Reactions:
  L-Serine <=> this compound + H2O (R00590, EC 4.3.1.17)
  2 3,5-Diiodo-L-tyrosine + Hydrogen peroxide <=> Thyroxine + this compound + 2 H2O (R03208, EC 1.11.1.8)
  S-Alkyl-L-cysteine S-oxide <=> Alkyl sulfenate + this compound (R03901, EC 4.4.1.4)
  3-Iodo-L-tyrosine + 3,5-Diiodo-L-tyrosine + Hydrogen peroxide <=> Triiodothyronine + this compound + 2 H2O (R03953, EC 1.11.1.8)
  this compound + H2O <=> Pyruvate + Ammonia (R08698)
  this compound + 3'-Phosphoadenylyl sulfate <=> L-Cysteate + Adenosine 3',5'-bisphosphate (R08699)
  this compound <=> 2-Iminopropanoate (R11100, EC 4.1.99.1, 4.1.99.2)
  L-Tryptophan <=> Indole + this compound (R12758, EC 4.1.99.1)
  L-Tyrosine <=> Phenol + this compound (R12759, EC 4.1.99.2)
  L-Mimosine <=> 3-Hydroxy-4H-pyrid-4-one + this compound (R13116, EC 4.3.3.8)

Pathways:
  Cysteine and methionine metabolism (map00270)
  Metabolic pathways (map01100)

Name of this compound: Dehydroalanine
KEGG compound C02218
Also called: 2-Aminoacrylate; 2-Aminoprop-2-enoate

Cross-references:
  CAS: 1948-56-7
  PubChem: 5284
  PDB-CCD: DHA[PDBj]
  NIKKAJI: J80.352I
